MNXR160474: Peptidoglycan dimer transpeptidation (short strand)

Reaction: Acetylglucosamine--N-acetylmuramoyl-(tetrapeptide) diphospho-undecaprenol dimer with L-(gly)5-D cross-link strand length 6 (MNXM1092423) [side 1] + 12 D-alanine (MNXM1105731) [side 2] + 5 undecaprenyl diphosphate (MNXM1364680) [side 1] = 6 Peptide (MNXM729068) [side 1] + 9 H2O (WATER) [side 2]
Not balanced or not checked. Transport between compartments.
Compounds:
- Acetylglucosamine--N-acetylmuramoyl-(tetrapeptide) diphospho-undecaprenol dimer with L-(gly)5-D cross-link strand length 6 (MNXM1092423; biggM:PG_ST)
- D-alanine (MNXM1105731; chebi:57416), C3H7NO2, charge 0, SMILES C[C@@H]([NH3+])C(=O)[O-]
- undecaprenyl diphosphate (MNXM1364680; chebi:53042), C55H92O7P2, charge 0, SMILES CC(C)=CCCC(C)=CCCC(C)=CCCC(C)=CCCC(C)=CCCC(C)=CCCC(C)=CCCC(C)=CCCC(C)=CCCC(C)=CCCC(C)=CCOP(=O)(O)OP(=O)(O)O
- Peptide (MNXM729068; biggM:pepd)
- H2O (WATER; mnx:WATER), H2O, charge 0, SMILES [H]O[H]

The same reaction in each source database:
- BiGG PDTS (Peptidoglycan dimer transpeptidation (short strand)): 12 D-Alanine [cytosol] + 6 H+ [cytosol] + Acetylglucosamine--N-acetylmuramoyl-(tetrapeptide) diphospho-undecaprenol dimer with L-(gly)5-D cross-link strand length 6 [w] + 5 Undecaprenyl diphosphate [w] = 9 H2O H2O [cytosol] + 6 Peptide C2H4NO2RC2H2NOR [w]
